B cells naive
Organism: Homo sapiens
Source: PanglaoDB, cell type

Members (68):
ABCB4, ADAM28, BACH2, BANK1, BCL7A, BEND5, BIRC3, BLK, BRAF, CD180, CD19, CD1C, CD2, CD22, CD37, CD52, CD69, CD72, CD74, CD79A, CD79B, CR2, CXCR5, EAF2, FCER2, FCGR2B, FCRL2, FOXP1, FRK, GPR18, GUSBP11, HHEX, HLA-DOB, HLA-DQB1, IGHD, IGHM, IGKC, IL2RA, IL4R, IRF8, LINC00926, LTB, LY86, MEP1A, MICAL3, MITF, MME, MS4A1, NMBR, P2RX5
P2RY14, PNOC, PSG2, PTPRCAP, RALGPS2, RASGRP2, SELL, SIK1, SLC12A1, SPIB, STAG3, STAP1, TCL1A, TNFRSF13C, TNFSF8, UGT1A8, VPREB3, ZNF286A